Organism: Homo sapiens

Steps in order:

(1) Phosphorylated PKN1 binds androgen receptor (AR)
Activated PKN1 binds androgen-activated AR (androgen receptor) (Metzger et al. 2003).
p-T774-PKN1 + AR:Androgens -> p-T774-PKN1:AR:Androgen
Location: cytosol
Where:
  p-T774-PKN1: with O-phospho-L-threonine at 774
  AR:Androgens = complex of Androgens, AR
  Androgens = any of DHTEST, TEST, 6-Dehydrotestosterone, ANDST
  DHTEST = 17beta-hydroxy-5alpha-androstan-3-one
  TEST = testosterone
  ANDST = androst-4-ene-3,17-dione
  p-T774-PKN1:AR:Androgen = complex of p-T774-PKN1, AR:Androgens
Evidence (PubMed): 12514133
Follows, from another pathway: PDPK1 phosphorylates PKN1,2,3
Followed by: step 2

(2) p-T774-PKN1:AR:Androgen complex translocates to the nucleus
Binding of activated PKN1 to the androgen-activated AR (androgen receptor) promotes translocation of the p-T774-PKN1:AR:Androgen complex into the nucleus (Metzger et al. 2003).
p-T774-PKN1:AR:Androgen [cytosol] -> p-T774-PKN1:AR:Androgen [nucleoplasm]
Evidence (PubMed): 12514133
Followed by: step 3, step 11

(3) PKN1:AR complex binds promoters of KLK2 and KLK3 genes
PKN1 in complex with the activated AR (androgen receptor) binds promoters of KLK2 and KLK3 (PSA) genes (Metzger et al. 2008).
KLK2,3 Gene:Nucleosome with H3K9me3 + p-T774-PKN1:AR:Androgen -> p-T774-PKN1:AR:Androgen:KLK2,3 Gene:Nucleosome with Me3K-10-H3
Location: nucleoplasm
Where:
  KLK2,3 Gene:Nucleosome with H3K9me3 = complex of Nucleosome with H3K9me3, KLK2,3 genes
  Nucleosome with H3K9me3 = complex of 2 HIST1H4 (H4C1), 2 Histone H2B, 2 Histone H2A, 2 H3K9me3
  Histone H2B = any of HIST1H2BK, HIST3H2BB, HIST1H2BA (H2BC1), HIST1H2BC (H2BC4), HIST1H2BD (H2BC5), HIST1H2BL, HIST1H2BN, HIST1H2BM, HIST1H2BB (H2BC3), HIST1H2BH (H2BC9), HIST1H2BO, HIST2H2BE, HIST1H2BJ, H2BFS (H2BC12L)
  Histone H2A = any of Histone H2A-Bbd (H2AB1), HIST1H2AB (H2AC4), HIST1H2AJ, HIST1H2AD (H2AC7), HIST1H2AC (H2AC6), HIST2H2AA3, HIST2H2AC, H2AFJ (H2AJ), H2AFV (H2AZ2), H2AFX (H2AX)
  H3K9me3 = any of Me3K10-HIST1H3A (H3C1), Me3K10-HIST2H3A (H3C15), Me3K-10-H3F3A (H3-3A)
  Me3K10-HIST1H3A (H3C1): with N6,N6,N6-trimethyl-L-lysine at 10
  Me3K10-HIST2H3A (H3C15): with N6,N6,N6-trimethyl-L-lysine at 10
  Me3K-10-H3F3A (H3-3A): with N6,N6,N6-trimethyl-L-lysine at 10
  KLK2,3 genes = any of KLK2 Gene, KLK3 Gene
  p-T774-PKN1:AR:Androgen:KLK2,3 Gene:Nucleosome with Me3K-10-H3 = complex of KLK2,3 Gene:Nucleosome with H3K9me3, p-T774-PKN1:AR:Androgen
Evidence (PubMed): 18066052
Followed by: step 4

(4) PKN1 phosphorylates histone 3 of nucleosomes associate with KLK2 and KLK3 promoters
PKN1 (PRK1), recruited to promoters of KLK2 and KLK3 (PSA) genes through association with the activated androgen receptor (AR), phosphorylates promoter-bound nucleosomes on threonine residue T12 (also labeled as T11 in literature) of histone 3, creating the H3T11 mark (Metzger et al. 2008).
p-T774-PKN1:AR:Androgen:KLK2,3 Gene:Nucleosome with Me3K-10-H3 + ATP -> p-T774-PKN1:AR:Androgen:KLK2,3 Gene:Nucleosome with p-T12,Me3K-10-H3 + ADP
Location: nucleoplasm
Catalysed by: p-T774-PKN1:AR:Androgen:KLK2,3 Gene:Nucleosome with Me3K-10-H3, protein serine/threonine kinase activity (active unit: p-T774-PKN1) (EC 2.7.11.-)
Where:
  p-T774-PKN1:AR:Androgen:KLK2,3 Gene:Nucleosome with p-T12,Me3K-10-H3 = complex of KLK2,3 Gene:Nucleosome with p-T12, Me3K-10-H3, p-T774-PKN1:AR:Androgen
  KLK2,3 Gene:Nucleosome with p-T12, Me3K-10-H3 = complex of KLK2,3 genes, Nucleosome with p-T12, Me3K-10-H3
  Nucleosome with p-T12, Me3K-10-H3 = complex of 2 HIST1H4 (H4C1), 2 Histone H2B, 2 H3K9me3T11, 2 Histone H2A
  H3K9me3T11 = any of p-T12, Me3K-10-HIST1H3A (H3C1), p-T12, Me3K-10-HIST2H3A (H3C15), p-T12,Me3K-10-H3F3A (H3-3A)
  p-T12, Me3K-10-HIST1H3A (H3C1): with N6,N6,N6-trimethyl-L-lysine at 10, O-phospho-L-threonine at 12
  p-T12, Me3K-10-HIST2H3A (H3C15): with N6,N6,N6-trimethyl-L-lysine at 10, O-phospho-L-threonine at 12
  p-T12,Me3K-10-H3F3A (H3-3A): with N6,N6,N6-trimethyl-L-lysine at 10, O-phospho-L-threonine at 12
Evidence (PubMed): 18066052
Followed by: step 5

(5) Demethylase KDM4C binds KLK2 and KLK3 promoters
Phosphorylation of histone 3 at threonine residue T12 (also labeled in literature as T11) by PKN1 enables recruitment of demethylase KDM4C (JMJD2C) to trimethylated histone 3 at KLK2 and KLK3 promoters (Metzger et al. 2008). KDM4C specifically binds to trimethylated lysine residues (Whetstine et al. 2006).
p-T774-PKN1:AR:Androgen:KLK2,3 Gene:Nucleosome with p-T12,Me3K-10-H3 + KDM4C -> p-T774-PKN1:AR:Androgen:KLK2,3 Gene:Nucleosome with p-T12, Me3K-10-H3:KDM4C
Location: nucleoplasm
Where:
  p-T774-PKN1:AR:Androgen:KLK2,3 Gene:Nucleosome with p-T12, Me3K-10-H3:KDM4C = complex of p-T774-PKN1:AR:Androgen:KLK2,3 Gene:Nucleosome with p-T12,Me3K-10-H3, KDM4C
Evidence (PubMed): 18066052, 16603238
Followed by: step 6

(6) KDM4C demethylates Me3K-10-H3 associated with KLK2 and KLK3 promoters
KDM4C (JMJD2C) demethylates trimethylated lysine K10 of histone 3 in nucleosomes associated with promoters of KLK2 and KLK3 (PSA) genes (Metzger et al. 2008), converting it to dimethylated lysine (Whetstine et al. 2006).
2OG + p-T774-PKN1:AR:Androgen:KLK2,3 Gene:Nucleosome with p-T12, Me3K-10-H3:KDM4C + O2 -> CO2 + p-T774-PKN1:AR:Androgen:KLK2,3 Gene:Nucleosome with p-T12-Me2K-10-H3 + CH2O + KDM4C + SUCCA
Location: nucleoplasm
Catalysed by: p-T774-PKN1:AR:Androgen:KLK2,3 Gene:Nucleosome with p-T12, Me3K-10-H3:KDM4C, histone demethylase activity (active unit: KDM4C)
Where:
  2OG = 2-oxoglutarate(2-)
  p-T774-PKN1:AR:Androgen:KLK2,3 Gene:Nucleosome with p-T12-Me2K-10-H3 = complex of Nucleosome with p-T12, Me2K-10-H3, KLK2,3 genes, p-T774-PKN1:AR:Androgen
  Nucleosome with p-T12, Me2K-10-H3 = complex of 2 HIST1H4 (H4C1), 2 Histone H2B, 2 Histone H2A, 2 p-T12, Me2K-10-H3
  p-T12, Me2K-10-H3 = any of p-T12, Me2K-10-H3F3A (H3-3A), p-T12, Me2K-10-HIST1H3A (H3C1), p-T12, Me2K-10-HIST2H3A (H3C15)
  p-T12, Me2K-10-H3F3A (H3-3A): with N6,N6-dimethyl-L-lysine at 10, N6,N6,N6-trimethyl-L-lysine at 10
  p-T12, Me2K-10-HIST1H3A (H3C1): with N6,N6-dimethyl-L-lysine at 10, O-phospho-L-threonine at 12
  p-T12, Me2K-10-HIST2H3A (H3C15): with N6,N6-dimethyl-L-lysine at 10, O-phospho-L-threonine at 12
  CH2O = formaldehyde
  SUCCA = succinate(2-)
Evidence (PubMed): 18066052, 16603238
Followed by: step 7

(7) Demethylase KDM1A binds KLK2 and KLK3 promoters
PKN1-mediated phosphorylation of histone H3 threonine residue 12 (also labeled in literature as Thr11) enables recruitment of KDM1A (LSD1) demethylase to AR-regulated promoters KLK2 and KLK3 (PSA) (Metzger et al. 2008).
p-T774-PKN1:AR:Androgen:KLK2,3 Gene:Nucleosome with p-T12-Me2K-10-H3 + KDM1A -> p-T774-PKN1:AR:Androgen:KLK2,KLK3 Gene:Nucleosome with p-T12,Me2K-10-H3:KDM1A
Location: nucleoplasm
Where:
  p-T774-PKN1:AR:Androgen:KLK2,KLK3 Gene:Nucleosome with p-T12,Me2K-10-H3:KDM1A = complex of p-T774-PKN1:AR:Androgen:KLK2,3 Gene:Nucleosome with p-T12-Me2K-10-H3, KDM1A
Evidence (PubMed): 18066052
Followed by: step 8

(8) KDM1A demethylates dimethylated H3K9 (Me2K-10-H3) at KLK2 and KLK3 promoters
PKN1-mediated phosphorylation of histone H3 threonine residue T12 (also labeled in literature as Thr11) enables demethylation of histone H3 lysine K10 (also labeled in literature as K9) by demethylase KDM1A (LSD1) (Metzger et al. 2008). KDM1A acts on dimethylated and monomethylated H3K9 at AR-regulated promoters (Metzger et al. 2005), so it is shown that demethylation of dimethylated H3K9 (Me2K-10-H3) by KDM1A happens after demethylation of trimethylated H3K9 (Me3K-10-H3) by KDM4C (JMJD2C).
2OG + p-T774-PKN1:AR:Androgen:KLK2,KLK3 Gene:Nucleosome with p-T12,Me2K-10-H3:KDM1A + O2 -> p-T774-PKN1:AR:Androgen:KLK2,KLK3 Gene:Nucleosome with p-T12,MeK-10-H3:KDM1A + CO2 + CH2O + SUCCA
Location: nucleoplasm
Catalysed by: p-T774-PKN1:AR:Androgen:KLK2,KLK3 Gene:Nucleosome with p-T12,Me2K-10-H3:KDM1A, histone demethylase activity (active unit: KDM1A)
Where:
  p-T774-PKN1:AR:Androgen:KLK2,KLK3 Gene:Nucleosome with p-T12,MeK-10-H3:KDM1A = complex of p-T774-PKN1:AR:Androgen:KLK2,3 Gene:Nucleosome with p-T12,MeK-10-H3, KDM1A
  p-T774-PKN1:AR:Androgen:KLK2,3 Gene:Nucleosome with p-T12,MeK-10-H3 = complex of Nucleosome with p-T12, MeK-10-H3, KLK2,3 genes, p-T774-PKN1:AR:Androgen
  Nucleosome with p-T12, MeK-10-H3 = complex of 2 HIST1H4 (H4C1), 2 Histone H2B, 2 p-T12,MeK-10-H3, 2 Histone H2A
  p-T12,MeK-10-H3 = any of p-T12,MeK-10-HIST1H3A (H3C1), p-T12,MeK-H3F3A (H3-3A), p-T12,MeK-HIST2H3A (H3C15)
  p-T12,MeK-10-HIST1H3A (H3C1): with N6-methyl-L-lysine at 10, O-phospho-L-threonine at 12
  p-T12,MeK-H3F3A (H3-3A): with N6-methyl-L-lysine at 10, O-phospho-L-threonine at 12
  p-T12,MeK-HIST2H3A (H3C15): with N6-methyl-L-lysine at 10, O-phospho-L-threonine at 12
Evidence (PubMed): 18066052, 16079795
Followed by: step 9

(9) KDM1A demethylates monomethylated H3K9 (MeK-10-H3) at KLK2 and KLK3 promoters
PKN1-mediated phosphorylation of histone H3 threonine residue T12 (also labeled in literature as Thr11) enables demethylation of histone H3 lysine K10 (also labeled in literature as K9) by demethylase KDM1A (LSD1) (Metzger et al. 2008). KDM1A acts on dimethylated and monomethylated H3K9 at AR-regulated promoters (Metzger et al. 2005), so it is shown that KDM1A-mediated demethylation of monomethylated H3K9 (MeK-10-H3) happens sequentially after KDM1A-mediated demethylation of dimethylated H3K9 (Me2K-10-H3).
p-T774-PKN1:AR:Androgen:KLK2,KLK3 Gene:Nucleosome with p-T12,MeK-10-H3:KDM1A + 2OG + O2 -> CO2 + p-T774-PKN1:AR:Androgen:KLK2,3 Gene:Nucleosome with p-T12-H3 + CH2O + SUCCA + KDM1A
Location: nucleoplasm
Catalysed by: p-T774-PKN1:AR:Androgen:KLK2,KLK3 Gene:Nucleosome with p-T12,MeK-10-H3:KDM1A, histone demethylase activity (active unit: KDM1A)
Where:
  p-T774-PKN1:AR:Androgen:KLK2,3 Gene:Nucleosome with p-T12-H3 = complex of KLK2,3 genes, Nucleosome with H3T11, p-T774-PKN1:AR:Androgen
  Nucleosome with H3T11 = complex of 2 HIST1H4 (H4C1), 2 Histone H2B, 2 p-T12-H3, 2 Histone H2A
  p-T12-H3 = any of p-T12-H3F3A (H3-3A), p-T12-HIST1H3A (H3C1), p-T12-HIST2H3A (H3C15)
  p-T12-H3F3A (H3-3A): with O-phospho-L-threonine at 12
  p-T12-HIST1H3A (H3C1): with O-phospho-L-threonine at 12
  p-T12-HIST2H3A (H3C15): with O-phospho-L-threonine at 12
Evidence (PubMed): 18066052, 16079795
Followed by: step 10

(10) PKN1 in complex with AR positively regulates expression of KLK2 and KLK3
PKN1-facilitated demethylation of histones at promoters of KLK2 and KLK3 genes stimulates transcription of KLK2 and KLK3 (Metzger et al. 2005, Metzger et al. 2008).
KLK2,3 genes [nucleoplasm] -> KLK2,KLK3 [extracellular region]
Activators (+): p-T774-PKN1:AR:Androgen:KLK2,3 Gene:Nucleosome with p-T12-H3 [nucleoplasm] (active unit: p-T774-PKN1:AR:Androgen)
Where:
  KLK2,KLK3 = any of KLK2, KLK3
Evidence (PubMed): 18066052
Leads on, in another pathway, to: Prostate-specific Antigen proteolyzes IGF:IGFBP3:ALS; Activation of proMMP8; Activation of proMMP9 by proteases

(11) PKN1 stimulates association of AR with NCOA2
Binding of PKN1 to androgen-activated AR (androgen receptor) promotes the formation of a functional complex of AR with the transcriptional coactivator NCOA2 (TIF2) (Metzger et al. 2003).
NCOA2 + p-T774-PKN1:AR:Androgen -> p-T774-PKN1:AR:Androgen:NCOA2
Location: nucleoplasm
Where:
  p-T774-PKN1:AR:Androgen:NCOA2 = complex of AR:androgens, NCOA2, p-T774-PKN1
  AR:androgens = complex of AR, Androgen
  Androgen = any of DHTEST, TEST, androst-4-en-3,17-dione, 6-Dehydrotestosterone
  androst-4-en-3,17-dione = androst-4-ene-3,17-dione
Evidence (PubMed): 12514133

Genes (35): AR, H2AB1, H2AC14, H2AC18, H2AC20, H2AC4, H2AC6, H2AC7, H2AJ, H2AX, H2AZ2, H2BC1, H2BC11, H2BC12, H2BC12L, H2BC13, H2BC14, H2BC15, H2BC17, H2BC21, H2BC26, H2BC3, H2BC4, H2BC5, H2BC9, H3-3A, H3C1, H3C15, H4C1, KDM1A, KDM4C, KLK2, KLK3, NCOA2, PKN1

Pathway: Activated PKN1 stimulates transcription of AR (androgen receptor) regulated genes KLK2 and KLK3
Reactome R-HSA-5625886; GO: regulation of androgen receptor signaling pathway (GO:0060765)

Parent pathway: RHO GTPases activate PKNs

PKN1, activated by phosphorylation at threonine T774, binds activated AR (androgen receptor) and promotes transcription from AR-regulated promoters. On one hand, phosphorylated PKN1 promotes the formation of a functional complex of AR with the transcriptional coactivator NCOA2 (TIF2) (Metzger et al. 2003). On the other hand, binding of phosphorylated PKN1, in complex with the activated AR, to androgen-reponsive promoters of KLK2 and KLK3 (PSA) genes, leads to PKN1-mediated histone phosphorylation. PKN1-phosphorylated histones recruit histone demethylases KDM4C (JMJD2C) and KDM1A (LSD1), and the ensuing demethylation of histones associated with the promoter regions of KLK2 and KLK3 genes increases their transcription (Metzger et al. 2005, Metzger et al. 2008).
Evidence (PubMed): 18066052, 16079795, 12514133